Pathway figure: Genome Wide Analysis Reveals Zic3 Interaction with Distal Regulatory Elements of Stage Specific Developmental Genes in Zebrafish
Paper: Genome Wide Analysis Reveals Zic3 Interaction with Distal Regulatory Elements of Stage Specific Developmental Genes in Zebrafish. Cecilia L. Winata, et al. PLoS Genet. 2013 Oct;9(10):e1003852. PMC3814314, Figure 5
Candidate Homo sapiens genes, from OCR of the figure and alias matching: NODAL, LRP1, MB, SKI, SRC, APC, CTNNB1, NLK, TLK2, PITX2, NKX2-5, GSC, SFRP1, DKK1

Caption: Schematic diagram of the Nodal/TGF-β and Wnt signaling pathways generated by the Ingenuity Pathway Analysis Software. Genes differentially regulated by Zic3 are shown in colour – red for upregulation and green for downregulation of their expression patterns in the microarray data.
